Regulon: LysR regulon
Species: Salmonella typhimurium LT2
Database: RegPrecise 3
Biological process: Lysine biosynthesis
Effector: LL-2,6-Diaminopimelate
Regulator family: LysR
Regulator locus tag: STM3014
Regulog: LysR - Enterobacteriales
Regulator type: Transcription factor
Size: 2 genes in 2 operons
Method: comparative genomics reconstruction; positions are relative to the first gene's start codon

Regulated operons:
- lysA. Site: CATATCATTTTTGCATAG at -94 (score 5). Genes: lysA (STM3013): Diaminopimelate decarboxylase (EC 4.1.1.20).
- lysR. Site: CTATGCAAAAATGATATG at -41 (score 5). Genes: lysR (STM3014): Transcriptional activator protein LysR.
